Sirukumab (USAN)
KEGG drug D10080
Also called: Sirukumab (genetical recombination) (JAN)

## Properties
- Formula: C6450H9926N1690O1998S46
- Exact mass: 144497.4210
- Mol weight: 144587.02
- Type: Peptide Monoclonal antibody
- Sequence: (A chain) EVQLVESGGG LVQPGGSLRL SCAASGFTFS PFAMSWVRQA PGKGLEWVAK ISPGGSWTYY SDTVTGRFTI SRDNAKNSLY LQMNSLRAED TAVYYCARQL WGYYALDIWG QGTTVTVSSA STKGPSVFPL APSSKSTSGG TAALGCLVKD YFPEPVTVSW NSGALTSGVH TFPAVLQSSG LYSLSSVVTV PSSSLGTQTY ICNVNHKPSN TKVDKKVEPK SCDKTHTCPP CPAPELLGGP SVFLFPPKPK DTLMISRTPE VTCVVVDVSH EDPEVKFNWY VDGVEVHNAK TKPREEQYNS TYRVVSVLTV LHQDWLNGKE YKCKVSNKAL PAPIEKTISK AKGQPREPQV YTLPPSRDEL TKNQVSLTCL VKGFYPSDIA VEWESNGQPE NNYKTTPPVL DSDGSFFLYS KLTVDKSRWQ QGNVFSCSVM HEALHNHYTQ KSLSLSPGK (B chain) EIVLTQSPAT LSLSPGERAT LSCSASISVS YMYWYQQKPG QAPRLLIYDM SNLASGIPAR FSGSGSGTDF TLTISSLEPE DFAVYYCMQW SGYPYTFGGG TKVEIKRTVA APSVFIFPPS DEQLKSGTAS VVCLLNNFYP REAKVQWKVD NALQSGNSQE SVTEQDSKDS TYSLSSTLTL SKADYEKHKV YACEVTHQGL SSPVTKSFNR GEC (Disulfide bridge: A22-A96, A146-A202, A222-B213, A228-A'228, A231-A'231, A263-A323, A369-A427, A'22-A'96, A'146-A'202, A'222-B'213, A'263-A'323, A'369-A'427, B23-B87, B133-B193, B'23-B'87, B'13-B'193)

## Efficacy
- Antirheumatic, Anti-IL-6 antibody

## Targets
- IL6

## Pathways of the targets
- Cytokine-cytokine receptor interaction (hsa04060)
- JAK-STAT signaling pathway (hsa04630)

## Class
- Immunological agent
- DG02019  Interleukin inhibitor

## Classification
- Anatomical Therapeutic Chemical (ATC) classification > L ANTINEOPLASTIC AND IMMUNOMODULATING AGENTS > L04 IMMUNOSUPPRESSANTS > L04A IMMUNOSUPPRESSANTS > L04AC Interleukin inhibitors > L04AC15 Sirukumab
- Drug groups > Immunological agent > DG02019  Interleukin inhibitor
- Target-based classification of drugs > Cytokines and receptors > Cytokines > Interleukins > IL6

## Comment
- Treatment of rheumatoid arthritis
- ATC code: L04AC15

## Cross-references
- CAS: 1194585-53-9
- PubChem: 135626800
